Biosynthesis of type II polyketide backbone

ModelSEED model template for mycobacteria. Each reaction is followed by the functional roles that bring it into a model.

18-Carbamoyl-9-hydroxy-3,5,7,11,13,15,17-octaoxo-octadecanoyl-[acp] => 2 H2O + Nonaketamide monocyclic intermediate (rxn16049; gapfilling)
8 H+ + 8 Malonyl-CoA + ACP => 8 CoA + 8 CO2 + 3,5,7,9,11,13,15-Heptaoxo-hexadecanoyl-[acp] (rxn16118; gapfilling)
3,5,7,9,11,13,15-Heptaoxo-hexadecanoyl-[acp] <=> H+ + 7,9,12-Octaketide intermediate 1 (rxn16119; gapfilling)
NADPH + 2 H+ + 7,9,12-Octaketide intermediate 1 <=> NADP + 7,9,12-Octaketide intermediate 2 (rxn16122; gapfilling)
7,9,12-Octaketide intermediate 2 => 2 H2O + 7,9,12-Octaketide intermediate 3 (rxn16125; gapfilling)
3,5,7,9,11,13,15,17,19-Nonaoxo-eicosanoyl-[acp] <=> H+ + 7,9,12-Decaketide intermediate 1 (rxn16120; gapfilling)
NADPH + 2 H+ + 7,9,12-Decaketide intermediate 1 <=> NADP + 7,9,12-Decaketide intermediate 2 (rxn16123; gapfilling)
7,9,12-Decaketide intermediate 2 => 2 H2O + 7,9,12-Decaketide intermediate 3 (rxn16126; gapfilling)
3,5,7,9,11,13,15,17,19-Nonaoxo-henicosanoyl-[acp] <=> H+ + 7,9,12-Decaketide intermediate 4 (rxn16121; gapfilling)
NADPH + 2 H+ + 7,9,12-Decaketide intermediate 4 <=> NADP + 7,9,12-Decaketide intermediate 5 (rxn16124; gapfilling)
7,9,12-Decaketide intermediate 5 => 2 H2O + 7,9,12-Decaketide intermediate 6 (rxn16127; gapfilling)
3,5,7,9,11,13,15,17,19-Nonaoxo-eicosanoyl-[acp] => H2O + 7,12-Decaketide intermediate 1 (rxn16128; gapfilling)
3,5,7,9,11,13,15,17,19-Nonaoxo-eicosanoyl-[acp] => 2 H2O + 9,14-Decaketide intermediate 1 (rxn16129; gapfilling)